 (BioModels MODEL2408040003): *Lysine degradation
Organism: an unnamed organism
2 reactions and 3 genes.

1. 2-Oxoadipate:lipoamde 2-oxidoreductase(decarboxylating and acceptor-succinylating), EC 1.2.4.3
   H + Lipoamide + 2_Oxoadipate ⇌ CO2 + S_glutaryldihydrolipoamide  (mitochondria)
   Genes: LdBPK_363630 or LdBPK_270740

2. Dihydrolipoamide S-succinyltransferase (Glutaryl-CoA), EC 2.3.1.61
   Coenzyme_A + S_glutaryldihydrolipoamide → Glutaryl_CoA + Dihydrolipoamide  (mitochondria)
   Genes: LdBPK_282600